EC 2.3.1.48: histone acetyltransferase (BRENDA) (part 15 of 26)

Function (continued):
- evolution (the KATs belong to the enzyme families Gcn5 (KAT2A), PCAF (p300/CBP associated factor, KAT2B), Elp3 (KAT9), Hpa2 (KAT10), Hpa3, and Nut1. The common feature is the presence of four conserved 15-33 amino acid motifs indicated as A, B, C and D, in addition to various chromo- and bromodomains that can bind methylated or acetylated lysines, respectively. The A motif is the most conserved and contains the R/Q-X-X-G-X-G/A sequence that is essential for acetyl-CoA recognition and binding. Despite the structural similarities that characterize an enzyme family, the N- and C-terminal domains are quite different, and allow each enzyme to be specific for a particular substrate); Homo sapiens, Saccharomyces cerevisiae [Fiorentino 2018]
- evolution (the KATs belong to the enzyme families Gcn5 (KAT2A), PCAF (p300/CBP associated factor, KAT2B), Elp3 (KAT9), Hpa2 (KAT10), Hpa3, and Nut1. The common feature is the presence of four conserved 15-33 amino acid motifs indicated as A, B, C and D, in addition to various chromo- and bromodomains that can bind methylated or acetylated lysines, respectively. The A motif is the most conserved and contains the R/Q-X-X-G-X-G/A sequence that is essential for acetyl-CoA recognition and binding. Despite the structural similarities that characterize an enzyme family, the N- and C-terminal domains are quite different, and allow each enzyme to be specific for a particular substrate. A characterizing feature of p300/CBP family is the presence of a loop, called the L1 loop, which connects an alpha-helix (alpha4) and a beta-sheet (beta5), and is part of the lysine and acetyl-CoA binding site); Homo sapiens [Fiorentino 2018]
- evolution (the KATs belong to the enzyme families Gcn5 (KAT2A), PCAF (p300/CBP associated factor, KAT2B), Elp3 (KAT9), Hpa2 (KAT10), Hpa3, and Nut1. The common feature is the presence of four conserved 15-33 amino acid motifs indicated as A, B, C and D, in addition to various chromo- and bromodomains that can bind methylated or acetylated lysines, respectively. The A motif is the most conserved and contains the R/Q-X-X-G-X-G/A sequence that is essential for acetyl-CoA recognition and binding. Despite the structural similarities that characterize an enzyme family, the N- and C-terminal domains are quite different, and allow each enzyme to be specific for a particular substrate. A characterizing feature of p300/CBP family is the presence of a loop, called the L1 loop, which connects an alpha-helix (alpha4) and a beta-sheet (beta5), and is part of the lysine and acetyl-CoA binding site. Enzyme CBP is implicated in Rubinstein-Taybi syndrome and inflammation and mutated in lung, colon and ovarian carcinomas. The enzyme forms fusion proteins in acute myeloid leukemia); Homo sapiens [Fiorentino 2018]
- evolution (the enzyme TAF1/TBP belongs to the components of transcription factor complexes); Homo sapiens, Saccharomyces cerevisiae, Drosophila melanogaster [Fiorentino 2018]
- evolution (the enzyme belongs to the GCN5-related N-acetyltransferase (GNAT) superfamily. The GNAT superfamily of proteins is involved in many physiologically important reactions in eukaryotes and prokaryotes. PA4534 shares common characteristic structures with other GNAT family N-acetyltransferases and contains a potential substrate binding tunnel close to the bound acetyl-CoA. It also shows the characteristic features of GNAT proteins including the beta-bulge in b4 and the P-loop between beta4 and alpha3. The P-loop of PA4534 locates between beta4 and alpha3 that connects the diphosphate group of acetyl-CoA with the main chain nitrogen atoms from residues including G81, G83, A85, and R86); Pseudomonas aeruginosa [Shin 2017]
- evolution (the enzyme belongs to the MYST family); Homo sapiens [Simo-Riudalbas 2015]
- evolution (the enzyme belongs to the MYST family. The MYST family takes its name from the first identified members: (MOZ, KAT6A), Ybf2 (Sas3, KAT6), something about silencing (Sas2, KAT8) and Tat-interacting protein (Tip60, KAT5). To date, five human KATs have been identified in this family: MOZ, MOZ related factor (MORF, KAT6B), Tip60, HAT bound to ORC1 (HBO1, KAT7) and males absent on the first (MOF, KAT8 or MYST 1), the functional orthologue of yeast's Sas2. The defining feature of MYST family is the presence of the highly conserved MYST domain. MYST enzymes possess a highly-conserved acetyl-CoA-binding motif A within the catalytic domain. Additionally, some family members have also structural features in common with one another, such as chromodomains or plant homeodomain-linked zinc fingers. The members of this family utilize a double displacement (or ping-pong) catalytic mechanism. Autoacetylation is an important process in modulating the activity of MYST family members); Homo sapiens, Drosophila melanogaster [Fiorentino 2018]
- evolution (the enzyme belongs to the components of transcription factor complexes); Homo sapiens [Fiorentino 2018]
- evolution (the enzyme belongs to the nuclear receptors coactivators); Homo sapiens [Fiorentino 2018]
- evolution (the enzyme belongs to the nuclear receptors coactivators. Fungal enzyme Rtt109 shows low sequence similarity to members of other KAT families. It is comparable to p300 in terms of its tertiary structure, but has a different catalytic mechanism); Saccharomyces cerevisiae [Fiorentino 2018]
- evolution (three main histone/protein acetyltransferase (HAT) families, CBP/p300, GNAT (GCN5/PCAF) and MYST exist. GCN5 belongs to the GNAT family); Mus musculus [Liu 2019a]
- evolution (three main histone/protein acetyltransferase (HAT) families, CBP/p300, GNAT (GCN5/PCAF) and MYST exist. PCAF belongs to the GNAT family); Mus musculus [Liu 2019a]
- evolution the enzyme belongs to the GCN5-family of lysine acetyltransferases; Toxoplasma gondii [Wang 2014]
- evolution there are three major families of KATs grouped according to their sequence homology and domain organizations, which include the MYST family, GCN5/PCAF family, and p300/CBP family; Homo sapiens [Han 2017]
- malfunction (GCN5 deletion differently affects the growth of two strains, i.e. W303-1A and D273-10B/A1. The defective mitochondrial phenotype is related to a marked decrease in mtDNA content, which also involves the deletion of specific regions of the molecule. W303-1A cells deleted of the GCN5 gene show a thermosensitive phenotype. The ratio of mtDNA to nuclear DNA is strongly decreased (50 times) in the W303-1A mutant cells compared to wild-type cells. This defect is not observed in the D273-10B/1A cells. The different level of mtDNA in the two gcn5DELTA strains is consistent with their different phenotypes and with the higher respiratory competence of W303-1A compared to D273-10B/A1 cells. Deletion of GCN5 differently affects fermentative and respirative growth. The dynamics of mtDNA depletion during cell duplication indicates the loss of specific regions); Saccharomyces cerevisiae [Ouyang 2019]
- malfunction (GCN5 loss leads to a modest impairment in T cell development. The generation of iNKT cells, identified by TCRbeta antibody and NK1.1 or CD1d-alphaGalCer tetramer, is largely diminished in the thymus of GCN5 KO mice. This block cannot be compensated in the periphery, as indicated by a profound decrease in iNKT cell frequencies and numbers in the spleen and liver of GCN5 KO mice. Impaired iNKT cell development is unlikely due to elevated cell death, as annexin V-positive populations of iNKT cells in the thymus, spleen, and liver are indistinguishable between wild-type and GCN5 KO mice. Dramatic accumulation of iNKT cells at the stage 0 in thymus of Gcn5 knockout mice. Phenotype, overview. GCN5 knockdown inhibits EGR2 acetylation); Mus musculus [Wang 2017]
- malfunction (H4K16 hyperacetylation is associated with hyperexpression of the single male X chromosome in flies and, contrasting accordingly, the inactivated X chromosome in human cells is hypoacetylated at the same histone residue. HBO1 appears to function predominantly in transcriptional repression); Homo sapiens [Voss 2009]
- malfunction (HBO1 depletion reduces the rate of DNA synthesis, the amount of MCM complex bound to chromatin, and progression through S phase); Homo sapiens [Miotto 2008]
- malfunction (HBO1 misregulation is linked to uncontrolled proliferation); Homo sapiens [Fiorentino 2018]
- malfunction (MOZ generates fusion genes, such as MOZ-TIF2, MOZ-CBP and MOZ-p300, in acute myeloid leukemia by chromosomal translocation leading to repressed differentiation, hyper-proliferation, and self-renewal of myeloid progenitors through deregulation of MOZ-regulated target gene expression. Roles of MOZ and MOZ fusion genes in normal and malignant hematopoiesis, mechanism, overview); Mus musculus [Katsumoto 2008]
- malfunction (Myst3 forms fusion proteins in acute myeloid leukemia); Homo sapiens [Fiorentino 2018]
- malfunction (Myst4 forms fusion proteins in acute myeloid leukemia); Homo sapiens [Fiorentino 2018]
- malfunction (PCAF deficiency reduces the in vitro inflammatory response in leukocytes and vascular cells involved in arteriogenesis. PCAF deficiency results in differential expression of 3505 genes during arteriogenesis and, more specifically, in impaired induction of multiple proinflammatory genes. Recruitment from the bone marrow of inflammatory cells, in particular proinflammatory Ly6Chi monocytes, is severely impaired in PCAF-/- mice); Mus musculus [Bastiaansen 2013]
- malfunction (aberrant histone acetylation contributes to disease); Drosophila melanogaster [Feller 2015]
- malfunction (abrogation of HBO1 activity caused by either RNA interference or dominant negative mutation (e.g. S57A) does not affect the recruitment of ORC, CDC6 and CDT1 to replication origins, but remarkably impairs the loading of MCMs to the origins and subsequently delays DNA replication licensing. In immune-related disease, HBO1 is upregulated in synovial fibroblasts, which are the key pathogenic factors contributing to the development and progression of rheumatoid arthritis. Protein HBZ (HTLV-1 basic zipper factor, from a human T cell leukemia virus) interacts with HBO1 during pathogenesis and inhibits its acetylation activity to reduce p53-mediated transcription activation of p21/CDKN1A and Gadd45a, and subsequently delays G2-cell cycle arrest); Homo sapiens, Mus musculus [Lan 2020]
- malfunction (acetyl-CoA levels are elevated in NuA4 mutants); Saccharomyces cerevisiae [Rollins 2017]
- malfunction (antagonizing H4K16ac downregulation upon autophagy induction results in the promotion of cell death); Homo sapiens [Fuellgrabe 2013]
- malfunction (both histone H3 and H4 acetylation were increased upon GCN5 overexpression and decreased upon GCN5 knockdown); Homo sapiens [Chen 2013]
- malfunction (cells lacking RTT109 have a high level of CAG/CTG repeat contractions and a twofold increase in breakage at CAG/CTG repeats); Saccharomyces cerevisiae [Yang 2010]
- malfunction (deletion of Gcn5 or PCAF do not affect Treg development or suppressive function in vitro, but do affect inducible Treg (iTreg) development, and in vivo, abrogate Treg-dependent allograft survival. Deletion of either CBP or p300 results in only a modest decrease in Treg suppressive function. Activated CD4+T cell population in mesenteric lymph nodes of PCAF-/- mice, contribution of PCAF to iTreg development. PCAF deletion in Foxp3+ Treg cells causes lethal autoimmunity); Mus musculus [Liu 2019a]
- malfunction (deletion of Gcn5 or PCAF do not affect Treg development or suppressive function in vitro, but do affect inducible Treg (iTreg) development, and in vivo, abrogate Treg-dependent allograft survival. Mice lacking GCN5 show prolonged allograft survival, suggesting this HAT might be a target for epigenetic therapy in allograft recipients. Dual deletion of GCN5 and PCAF leads to decreased Treg stability and numbers in peripheral lymphoid tissues, and mice succumbed to severe autoimmunity by 3-4 weeks of life. Conditional deletion of GCN5 in the Tregs of GCN5flfFoxp3YFP-cre mice have no significant effect on T-cell numbers or their baseline level of immune activation. GCN5 deletion also decreases Teff cell functions in vivo. GCN5 deletion in Foxp3+ Treg cells causes lethal autoimmunity); Mus musculus [Liu 2019a]
- malfunction (disturbance of normal acetylation of K16 in histone H4 together with trimethylation of Lys20 in histone H4 is associated with early stages of tumor development); Homo sapiens [Dmitriev 2008]
- malfunction (dysfunction is associated with diseases like asthma, cardiovascular disorders, diabetes, and cancer); Mus musculus, Homo sapiens [Ravindra 2009]
- malfunction (dysfunction of histone acetyltransferases leads to several diseases including cancer, diabetes, and asthma); Homo sapiens [Arif 2009]
- malfunction (enzyme PCAF-deficiency causes drastic decrease in mRNA levels of Bcl-6 and Pax5, and remarkable increase in that of B lymphocyte-induced maturation protein-1 (Blimp-1). In addition, PCAF-deficiency causes a remarkable decrease in acetylation levels of both H3K9 and H3K14 residues within chromatin surrounding the 5'-flanking regions of Bcl-6 and Pax5 genes in vivo); Gallus gallus [Kikuchi 2015]
- malfunction (enzyme deficiency is associated with congenital malformations and embryolethality. Enzyme inhibition induces oxidative stress); Mus musculus [Lamparter 2016]
- malfunction (enzyme inhibition induces cellular senescence); Mus musculus [Leaver 2019]
- malfunction (enzyme inhibition significantly augments TRAIL-induced apoptotic sensitivity, which is accompanied by reduced levels of survivin, in Hep-G2, HLE and SK-HEP1 cells. Enzyme inhibition significantly decreases invasion of Huh7, HLE and SK-HEP1 cells. The level of matrix metallopeptidase 15 (MMP15) mRNA expression is significantly reduced, whereas the level of laminin alpha 3 (LAMA3) and secreted phosphoprotein 1 (SPP1) mRNA expression is significantly increased in Huh7 cells following exposure to enzyme inhibitor C646); Homo sapiens [Inagaki 2016a]
- malfunction (expression of mutant TgMYST-B produces no growth defect and fails to protect against DNA damage); Toxoplasma gondii [Vonlaufen 2010]
- malfunction (forced expression of PCAF inhibits the growth of hepatocellular carcinoma xenografts, upregulates histone H4 acetylation, suppresses phosphorylation of AKT, and accelerates cell apoptosis. Knockdown of PCAF represses cell apoptosis and accelerates proliferation in Hep-3B cells. Enzyme downregulation in hepatocellular carcinoma tissues is significantly correlated with tumor TNM staging and intrahepatic metastasis); Homo sapiens [Zheng 2013]
- malfunction (homozygous enzyme loss leads to lethal hematopoietic failure in mice at an early postnatal stage. Enzyme loss in adult mice results in dramatic hematopoietic failure); Mus musculus [Valerio 2017]
- malfunction (inhibition of hARD1/NAA10 autoacetylation by K136R mutation induces the drop of KAT activity, but not NAT activity. Heat-induced disruption of hARD1/NAA10 structure also diminishes its lysine acetylation activity); Homo sapiens [Vo 2020]
- malfunction (knockdown of the enzyme inhibits differentiation of mesenchymal stem cells into osteoblast cells. The impaired osteogenic differentiation by enzyme knockdown is blocked by inhibition of nuclear factor kappaB); Mus musculus [Zhang 2016]
- malfunction (loss of GCN5 in vivo does not promote metabolic remodeling in mouse skeletal muscle. Skeletal muscle gene expression of metabolic, angiogenic, and mitochondrial genes is not affected by loss of GCN5. Loss of GCN5 does not affect myosin heavy chain (MHC) composition, and markers of skeletal muscle development are unaffected by loss of GCN5. Skeletal muscle maximal respiratory capacity and succinate dehydrogenase (SDH) enzyme activity are not affected by loss of GCN5. Loss of GCN5 does not affect mitochondrial content or adaptations to endurance exercise training); Mus musculus [Dent 2017]
- malfunction (loss of function of the Arabidopsis histone acetyltransferase GCN5 results in serious defects in terms of thermotolerance, and considerably impairs the transcriptional activation of heat stress-responsive genes. The expression of several key regulators such as the heat stress transcription factors HSFA2 and HSFA3, multiprotein bridging factor 1c (MBF1c) and UV-hypersensitive 6 (UVH6) is downregulated in the gcn5 mutant under heat stress compared with the wild-type. The GCN5 mutation affects H3K9 and H3K14 acetylation of HSFA3 and UVH6 genes under heat stress. Overexpression of the Triticum aestivum TaGCN5 gene restores thermotolerance in Arabidopsis gcn5 mutant plants); Arabidopsis thaliana [Hu 2015]
- malfunction (oligomerization results in the loss of KAT activity); Homo sapiens [Vo 2020]
- malfunction (oocyte enzyme deletion results in female infertility, with follicle development failure in the secondary and preantral follicle stages. Enzyme deletion results in abnormal heterochromatin configurations in oocytes. Granulosa cell-specific deletion of the enzyme does not affect follicle development or female fertility); Mus musculus [Yin 2017]
- malfunction (overexpression of recombinant, tagged TgMYST-B reduces growth rate in vitro and confers protection from a DNA-alkylating agent. Cells overexpressing TgMYST-B have increased levels of ataxia telangiectasia mutated (ATM) kinase and phosphorylated H2AX and that TgMYST-B localizes to the ATM kinase gene. Pharmacological inhibitors of ATM kinase or KATs reverse the slow growth phenotype seen in parasites overexpressing TgMYST-B); Toxoplasma gondii [Vonlaufen 2010]
- malfunction (profound survival defects are observed belonging to mutants lacking the rv0998 gene. The mt-pat deletion alters carbon metabolism and redox homeostasis in hypoxia. The DELTAmt-pat deletion mutant grows normally in aerobic conditions and reaches a similar cell density as wild-type Mycobacterium tuberculosis in hypoxic vials. Unlike wild-type cells or a complemented strain, the DELTAmt-pat mutant progressively loses viability once hypoxia is achieved, consistent with the phenotype predicted by TNseq. In contrast to wild-type Mycobacterium tuberculosis, the DELTAmt-pat mutant continues to incorporate 2-[13C]-glucose into the oxidative branch of TCA under hypoxic conditions. Impaired survival of the DELTAmt-pat mutant in hypoxia indicates that preferential utilization of reductive TCA reactions is important for maintaining viability); Mycobacterium tuberculosis [Rittershaus 2018]
- malfunction (small cell lung cancer cells are deficient of the histone acetyltransferase KAT6B. The depletion of KAT6B expression enhances cancer growth, while its restoration induces tumor suppressor-like features. Enzyme deletion or inhibition confers sensitivity to irinotecan, causes diminished expression of Brahma, and induces an increase in Rb phosphorylation); Homo sapiens [Simo-Riudalbas 2015]
- malfunction (the AuA acetylation level decreases dramatically when ARD1 is mutated at R82 and Y122. The phosphorylation level of AuA is decreased in cells overexpressing K75R/K125R mutant); Homo sapiens [Lu Vo 2017]
- malfunction (the compaction phenotype of the yfmK deletions is partially bypassed by the hbsK41Q allele. This partial bypass may be explained by the action of more than one acetyltransferase at K41 or that YfmK acts at multiple sites. YfmK also acts at K3, K18, and K80, while YdgE may also act at K86); Bacillus subtilis [Carabetta 2019]
- malfunction (the dysregulated gene expression induced by garcinol inhibition of the enzyme significantly inhibits Toxoplasma tachyzoite replication without being toxic to the human host cell. Garcinol inhibits TgGCN5b KAT activity and reduces global lysine acetylation in vivo in treated parasites, including its preferred substrate, histone H3); Toxoplasma gondii [Jeffers 2016a]
- malfunction (the dysregulation of the enzyme activity is implicated in many human pathologies such as cancer, neurological and inflammatory disorders); Homo sapiens [Fiorentino 2018]
- malfunction (the dysregulation of the enzyme activity is implicated in many human pathologies such as cancer, neurological and inflammatory disorders. An aberrant activity of Gcn5 can lead to uncontrolled cell cycle progression); Homo sapiens [Fiorentino 2018]
- malfunction (the dysregulation of the enzyme activity is implicated in many human pathologies such as cancer, neurological and inflammatory disorders. PCAF knockdown blocks the growth of urothelial cancer cells and reduces their invasive ability); Homo sapiens [Fiorentino 2018]
- malfunction (the haploinsufficient enzyme causes the Rubinstein-Taybi syndrome, a genetic disorder with cognitive dysfunction, by disrupting the control mechanism of neural precursor competency to differentiate); Mus musculus [Wang 2010]
- malfunction induced accumulation of the ddHAGCN5b(E703G) protein leads to a rapid arrest in parasite replication. Growth arrest is accompanied by a decrease in histone H3 acetylation at specific lysine residues as well as reduced expression of GCN5b target genes in GCN5b(E703G) parasites, which are identified using chromatin immunoprecipitation coupled with microarray hybridization; Toxoplasma gondii [Wang 2014]
- malfunction knockdown of GCN5 inhibits the osteogenic differentiation of and mineralization in mesenchymal stem cells. Impaired osteogenic differentiation by GCN5 knockdown is blocked by inhibition of NF-kappaB; Mus musculus [Zhang 2015]
- malfunction NuA4 mutants induce the expression of the inositol-3-phosphate synthase gene, INO1, which leads to excessive accumulation of inositol, a key metabolite used for phospholipid biosynthesis, called an Opi- phenotype. High-throughput genomic screens have identified many other mutants that derepress INO1 transcription, besides Opil mutants, and cause excessive accumulation of inositol, including mutants of the NuA4 complex (EAF1, EAF3, EAF5, EAF7, YAF9, and ESA1). NuA4 mutants exacerbate the growth defects of sec14-1ts under inositol-depleted conditions. As NuA4 mutants exhibit a derepression of INO1 and excessive inositol production, or Opi- phenotype, NuA4 mutants suppress the growth defect in sec14-1ts under inositol-depleted conditions. Lipid droplet dynamics are impaired in eaf1DELTA cells. The eaf1DELTA mutant negative genetic interaction with sec14-1ts and the decreased lipid droplet staining in eaf1D originate from defects within the fatty acid biosynthesis pathway; Saccharomyces cerevisiae [Dacquay 2017]
- mechanism by which GCN5b is recruited to target genes by co-purifying the enzyme with plant-like AP2-domain proteins, a subset of which function as DNA-binding transcription factors in Apicomplexa, overview; Toxoplasma gondii [Wang 2014]
- metabolism (HBO1 can be either ubiquitinated or act as an ubiquitin ligase. HBO1 acetyltransferase complexes and activity regulation, overview. The tumor suppressor p53, adipogenesis regulator FAD24 (factor for adipocyte differentiation 24, also called NOC3L) and cell cycle kinases CDK1, CDK2, CDK11 and PLK1 are linked to HBO1. Moreover, cell growth inhibitor Niam and homeobox protein SIX1 that potentiates the Warburg effect by interaction with HBO1 are also presented. HBO1 complexes mainly consist of accessory proteins MEAF6, ING4 or ING5, and two types of cofactors for chromatin binding: Jade-1/2/3 and BRPF1/2/3. HBO1 is associated with the key events of the cell cycle, especially in mitosis through physical interaction with PLK1 and CDK1. Acetylation and autoacetylation regulates HBO1 activity); Homo sapiens, Mus musculus [Lan 2020]
- metabolism (PCAF and Gcn5-mediated acetylation can be implicated in type 2 diabetes); Homo sapiens [Fiorentino 2018]
- metabolism (acetylation, which targets a broad range of histone and non-histone proteins, is a reversible mechanism and plays a critical role in eukaryotic genes activation/deactivation); Homo sapiens, Saccharomyces cerevisiae [Secci 2014]
- metabolism (alteration in the specific histone post-translational modification during autophagy affects the transcriptional regulation of autophagy-related genes and initiates a regulatory feedback loop,which serves as a key determinant of survival versus death responses upon autophagy induction); Homo sapiens [Fuellgrabe 2013]
- metabolism (aurora kinase A colocalalizes with ARD1 during cell division and cell migration); Homo sapiens [Lu Vo 2017]
- metabolism (beta-site amyloid precursor protein-cleaving enzyme 1 (BACE1) is acetylated in seven lysine residues that face the lumen of the ER and ER Golgi intermediate compartment (ERGIC)); Homo sapiens [Ko 2009]
- metabolism (enzyme PCAF is involved in transactivation of Bcl-6 and Pax5 genes, resulting in down-regulation of Blimp-1 gene expression, and plays a key role in epigenetic regulation of B cell development); Gallus gallus [Kikuchi 2015]
- metabolism (exogenous acetate and reduced expression of ACC1 decreases glucose-deprived stress granule formation); Saccharomyces cerevisiae, Homo sapiens [Rollins 2017]
- metabolism (four KATs (CBP, PCAF, GCN5L2, HAT1) perform acetylation of histone H3 lysine 9 (H3K9ac) in multiple tissues across the torpor-arousal cycle, determination of protein levels); Ictidomys tridecemlineatus [Rouble 2018]
- metabolism (high mobility group domain-containing protein And-1 overexpression stabilizes Gcn5 through protein-protein interactions in vivo); Homo sapiens [Li 2012b]
- metabolism (histone and non-histone protein acetylation is involved, directly and indirectly, in controlling the duration, strength and specificity of the NF-kappaB-activating signaling pathway at multiple levels. Overview of the NF-kB-signaling pathway. Different signaling pathways can interfere with one another by modulating the availability of HATs or HDACs for a particular transcription complex); Mammalia [Calao 2008]
- metabolism (in HeLa cells, ectopically overexpressed recombinant MYC-LC3 associates with endogenous KAT2A, but overexpressed Flag-KAT2A does not associate with SQSTM1. Gene silencing of SQSTM1 does not disrupt the association between KAT2A and LC3 in HeLa cells, suggesting that KAT2A physically interacts with LC3, and SQSTM1 is not involved in the interaction between KAT2A and LC3); Homo sapiens [Ouyang 2019]

References:
[Dmitriev 2008] Dmitriev, R.I.; Shakhparonov, M.I.; Pestov, N.B. Structure and function of MYST1 histone acetyltransferase in the interactome of animal cells (2008), Biochemistry (Moscow), 73, 839-852.
[Voss 2009] Voss, A.K.; Thomas, T. MYST family histone acetyltransferases take center stage in stem cells and development (2009), Bioessays, 31, 1050-1061.
[Katsumoto 2008] Katsumoto, T.; Yoshida, N.; Kitabayashi, I. Roles of the histone acetyltransferase monocytic leukemia zinc finger protein in normal and malignant hematopoiesis (2008), Cancer Sci., 99, 1523-1527.
[Wang 2010] Wang, J.; Weaver, I.; Gauthier-Fisher, A.; Wang, H.; He, L.; Yeomans, J.; Wondisford, F.; Kaplan, D.; Miller, F. CBP histone acetyltransferase activity regulates embryonic neural differentiation in the normal and Rubinstein-Taybi syndrome brain (2010), Dev. Cell, 18, 114-125.
[Yang 2010] Yang, J.H.; Freudenreich, C.H. The Rtt109 histone acetyltransferase facilitates error-free replication to prevent CAG/CTG repeat contractions (2010), DNA Repair, 9, 414-420.
[Miotto 2008] Miotto, B.; Struhl, K. HBO1 histone acetylase is a coactivator of the replication licensing factor Cdt1 (2008), Genes Dev., 22, 2633-2638.
[Ravindra 2009] Ravindra, K.C.; Selvi, B.R.; Arif, M.; Reddy, B.A.; Thanuja, G.R.; Agrawal, S.; Pradhan, S.K.; Nagashayana, N.; Dasgupta, D.; Kundu, T.K. Inhibition of lysine acetyltransferase KAT3B/p300 activity by a naturally occurring hydroxynaphthoquinone, plumbagin (2009), J. Biol. Chem., 284, 24453-24464.
[Ko 2009] Ko, M.H.; Puglielli, L. Two endoplasmic reticulum (ER)/ER intermediate compartment-based lysine acetyltransferases post-translationally regulate BACE1 levels (2009), J. Biol. Chem., 284, 2482-2492.
[Arif 2009] Arif, M.; Pradhan, S.K.; Thanuja, G.R.; Vedamurthy, B.M.; Agrawal, S.; Dasgupta, D.; Kundu, T.K. Mechanism of p300 specific histone acetyltransferase inhibition by small molecules (2009), J. Med. Chem., 52, 267-277.
[Calao 2008] Calao, M.; Burny, A.; Quivy, V.; Dekoninck, A.; Van Lint, C. A pervasive role of histone acetyltransferases and deacetylases in an NF-kappaB-signaling code (2008), Trends Biochem. Sci., 33, 339-349.
[Vonlaufen 2010] Vonlaufen, N.; Naguleswaran, A.; Coppens, I.; Sullivan, W.J. MYST family lysine acetyltransferase facilitates ataxia telangiectasia mutated (ATM) kinase-mediated DNA damage response in Toxoplasma gondii (2010), J. Biol. Chem., 285, 11154-11161.
[Li 2012b] Li, Y.; Jaramillo-Lambert, A.N.; Yang, Y.; Williams, R.; Lee, N.H.; Zhu, W. And-1 is required for the stability of histone acetyltransferase Gcn5 (2012), Oncogene, 31, 643-652.
[Jeffers 2016a] Jeffers, V.; Gao, H.; Checkley, L.A.; Liu, Y.; Ferdig, M.T.; Sullivan, W.J. Garcinol inhibits GCN5-mediated lysine acetyltransferase activity and prevents replication of the parasite Toxoplasma gondii (2016), Antimicrob. Agents Chemother., 60, 2164-2170.
[Bastiaansen 2013] Bastiaansen, A.J.; Ewing, M.M.; de Boer, H.C.; van der Pouw Kraan, T.C.; de Vries, M.R.; Peters, E.A.; Welten, S.M.; Arens, R.; Moore, S.M.; Faber, J.E.; Jukema, J.W.; Hamming, J.F.; Nossent, A.Y.; Quax, P.H. Lysine acetyltransferase PCAF is a key regulator of arteriogenesis (2013), Arterioscler. Thromb. Vasc. Biol., 33, 1902-1910.
[Kikuchi 2015] Kikuchi, H.; Nakayama, M.; Kuribayashi, F.; Mimuro, H.; Imajoh-Ohmi, S.; Nishitoh, H.; Nakayama, T. Histone acetyltransferase PCAF is involved in transactivation of Bcl-6 and Pax5 genes in immature B cells (2015), Biochem. Biophys. Res. Commun., 467, 509-513.
[Secci 2014] Secci, D.; Carradori, S.; Bizzarri, B.; Bolasco, A.; Ballario, P.; Patramani, Z.; Fragapane, P.; Vernarecci, S.; Canzonetta, C.; Filetici, P. Synthesis of a novel series of thiazole-based histone acetyltransferase inhibitors (2014), Bioorg. Med. Chem., 22, 1680-1689.
[Simo-Riudalbas 2015] Simo-Riudalbas, L.; Perez-Salvia, M.; Setien, F.; Villanueva, A.; Moutinho, C.; Martinez-Cardus, A.; Moran, S.; Berdasco, M.; Gomez, A.; Vidal, E.; Soler, M.; Heyn, H.; Vaquero, A.; de la Torre, C.; Barcelo-Batllori, S.; Vidal, A.; Roz, L.; Pastorino, U.; Szakszon, K.; Borck, G.; Moura, C.S.; Carneiro, F.; Zondervan, I.; Savola, S.; Iwakawa, R.; Kohno, T.; Yokota, J.; Esteller, M. KAT6B is a tumor suppressor histone H3 lysine 23 acetyltransferase undergoing genomic loss in small cell lung cancer (2015), Cancer Res., 75, 3936-3945.
[Inagaki 2016a] Inagaki, Y.; Shiraki, K.; Sugimoto, K.; Yada, T.; Tameda, M.; Ogura, S.; Yamamoto, N.; Takei, Y.; Ito, M. Epigenetic regulation of proliferation and invasion in hepatocellular carcinoma cells by CBP/p300 histone acetyltransferase activity (2016), Int. J. Oncol., 48, 533-540.
[Chen 2013] Chen, L.; Wei, T.; Si, X.; Wang, Q.; Li, Y.; Leng, Y.; Deng, A.; Chen, J.; Wang, G.; Zhu, S.; Kang, J. Lysine acetyltransferase GCN5 potentiates the growth of non-small cell lung cancer via promotion of E2F1, cyclin D1, and cyclin E1 expression (2013), J. Biol. Chem., 288, 14510-14521.
[Zhang 2015] Zhang, P.; Liu, Y.; Jin, C.; Zhang, M.; Tang, F.; Zhou, Y. Histone acetyltransferase GCN5 regulates osteogenic differentiation of mesenchymal stem cells by inhibiting NF-kappaB (2015), J. Bone Miner. Res., 31, 391-402.
[Zheng 2013] Zheng, X.; Gai, X.; Ding, F.; Lu, Z.; Tu, K.; Yao, Y.; Liu, Q. Histone acetyltransferase PCAF up-regulated cell apoptosis in hepatocellular carcinoma via acetylating histone H4 and inactivating AKT signaling (2013), Mol. Cancer, 12, 96.
[Feller 2015] Feller, C.; Forne, I.; Imhof, A.; Becker, P.B. Global and specific responses of the histone acetylome to systematic perturbation (2015), Mol. Cell, 57, 559-571.
[Fuellgrabe 2013] Fuellgrabe, J.; Lynch-Day, M.A.; Heldring, N.; Li, W.; Struijk, R.B.; Ma, Q.; Hermanson, O.; Rosenfeld, M.G.; Klionsky, D.J.; Joseph, B. The histone H4 lysine 16 acetyltransferase hMOF regulates the outcome of autophagy (2013), Nature, 500, 468-471.
[Hu 2015] Hu, Z.; Song, N.; Zheng, M.; Liu, X.; Liu, Z.; Xing, J.; Ma, J.; Guo, W.; Yao, Y.; Peng, H.; Xin, M.; Zhou, D.X.; Ni, Z.; Sun, Q. Histone acetyltransferase GCN5 is essential for heat stress-responsive gene activation and thermotolerance in Arabidopsis (2015), Plant J., 84, 1178-1191.
[Wang 2014] Wang, J.; Dixon, S.E.; Ting, L.M.; Liu, T.K.; Jeffers, V.; Croken, M.M.; Calloway, M.; Cannella, D.; Hakimi, M.A.; Kim, K.; Sullivan, W.J. Lysine acetyltransferase GCN5b interacts with AP2 factors and is required for Toxoplasma gondii proliferation (2014), PLoS Pathog., 10, e1003830.
[Han 2017] Han, Z.; Chou, C.W.; Yang, X.; Bartlett, M.G.; Zheng, Y.G. Profiling cellular substrates of lysine acetyltransferases GCN5 and p300 with orthogonal labeling and click chemistry (2017), ACS Chem. Biol., 12, 1547-1555 .
[Ouyang 2019] Ouyang, C.; Mu, J.; Lu, Q.; Li, J.; Zhu, H.; Wang, Q.; Zou, M.H.; Xie, Z. Autophagic degradation of KAT2A/GCN5 promotes directional migration of vascular smooth muscle cells by reducing TUBA/alpha-tubulin acetylation (2019), Autophagy, 2019, 1-18 .
[Shin 2017] Shin, S.; Choe, J. Crystal structure of Pseudomonas aeruginosa N-acetyltransferase PA4534 (2017), Biochem. Biophys. Res. Commun., 487, 236-240 .
[Valerio 2017] Valerio, D.; Xu, H.; Eisold, M.; Woolthuis, C.; Pandita, T.; Armstrong, S. Histone acetyltransferase activity of MOF is required for adult but not early fetal hematopoiesis in mice (2017), Blood, 129, 48-59 .
[Liu 2019a] Liu, Y.; Bao, C.; Wang, L.; Han, R.; Beier, U.H.; Akimova, T.; Cole, P.A.; Dent, S.Y.R.; Hancock, W.W. Complementary roles of GCN5 and PCAF in Foxp3+ T-regulatory cells (2019), Cancers (Basel), 11, 554 .
[Rittershaus 2018] Rittershaus, E.S.C.; Baek, S.H.; Krieger, I.V.; Nelson, S.J.; Cheng, Y.S.; Nambi, S.; Baker, R.E.; Leszyk, J.D.; Shaffer, S.A.; Sacchettini, J.C.; Sassetti, C.M. A lysine acetyltransferase contributes to the metabolic adaptation to hypoxia in Mycobacterium tuberculosis (2018), Cell Chem. Biol., 25, 1495-1505.e3 .
[Wang 2017] Wang, Y.; Yun, C.; Gao, B.; Xu, Y.; Zhang, Y.; Wang, Y.; Kong, Q.; Zhao, F.; Wang, C.R.; Dent, S.Y.R.; Wang, J.; Xu, X.; Li, H.B.; Fang, D. The lysine acetyltransferase GCN5 is required for iNKT cell development through EGR2 acetylation (2017), Cell Rep., 20, 600-612 .
[Lan 2020] Lan, R.; Wang, Q. Deciphering structure, function and mechanism of lysine acetyltransferase HBO1 in protein acetylation, transcription regulation, DNA replication and its oncogenic properties in cancer (2020), Cell. Mol. Life Sci., 77, 637-649 .
[Yin 2017] Yin, S.; Jiang, X.; Jiang, H.; Gao, Q.; Wang, F.; Fan, S.; Khan, T.; Jabeen, N.; Khan, M.; Ali, A.; Xu, P.; Pandita, T.; Fan, H.; Zhang, Y.; Shi, Q. Histone acetyltransferase KAT8 is essential for mouse oocyte development by regulating reactive oxygen species levels (2017), Development, 144, 2165-2174 .
[Fiorentino 2018] Fiorentino, F.; Mai, A.; Rotili, D. Lysine acetyltransferase inhibitors structure-activity relationships and potential therapeutic implications (2018), Future Med. Chem., 10, 1067-1091 .
[Dacquay 2017] Dacquay, L.; Flint, A.; Butcher, J.; Salem, D.; Kennedy, M.; Kaern, M.; Stintzi, A.; Baetz, K. NuA4 lysine acetyltransferase complex contributes to phospholipid homeostasis in Saccharomyces cerevisiae (2017), G3 (Bethesda), 7, 1799-1809 .
[Zhang 2016] Zhang, P.; Liu, Y.; Jin, C.; Zhang, M.; Tang, F.; Zhou, Y. Histone acetyltransferase GCN5 regulates osteogenic differentiation of mesenchymal stem cells by inhibiting NF-kappaB (2016), J. Bone Miner. Res., 31, 391-402 .
[Leaver 2019] Leaver, D.; Cleary, B.; Nguyen, N.; Priebbenow, D.; Lagiakos, H.; Sanchez, J.; Xue, L.; Huang, F.; Sun, Y.; Mujumdar, P.; Mudududdla, R.; Varghese, S.; Teguh, S.; Charman, S.; White, K.; Katneni, K.; Cuellar, M.; Strasser, J.; Dahlin, J.; Walters, M. Discovery of benzoylsulfonohydrazides as potent inhibitors of the histone acetyltransferase KAT6A (2019), J. Med. Chem., 62, 7146-7159 .
[Rouble 2018] Rouble, A.N.; Hawkins, L.J.; Storey, K.B. Roles for lysine acetyltransferases during mammalian hibernation (2018), J. Therm. Biol., 74, 71-76 .
[Dent 2017] Dent, J.R.; Martins, V.F.; Svensson, K.; LaBarge, S.A.; Schlenk, N.C.; Esparza, M.C.; Buckner, E.H.; Meyer, G.A.; Hamilton, D.L.; Schenk, S.; Philp, A. Muscle-specific knockout of general control of amino acid synthesis 5 (GCN5) does not enhance basal or endurance exercise-induced mitochondrial adaptation (2017), Mol. Metab., 6, 1574-1584 .
[Vo 2020] Vo, T.T.L.; Park, J.H.; Lee, E.J.; Nguyen, Y.T.K.; Han, B.W.; Nguyen, H.T.T.; Mun, K.C.; Ha, E.; Kwon, T.K.; Kim, K.W.; Jeong, C.H.; Seo, J.H. Characterization of lysine acetyltransferase activity of recombinant human ARD1/NAA10 (2020), Molecules, 25, 588 .
[Lu Vo 2017] Lu Vo, T.; Park, J.; Seo, J.; Lee, E.; Choi, H.; Bae, S.; Le, H.; An, S.; Lee, H.; Wee, H.; Kim, K. ARD1-mediated aurora kinase A acetylation promotes cell proliferation and migration (2017), Oncotarget, 8, 57216-57230 .
[Rollins 2017] Rollins, M.; Huard, S.; Morettin, A.; Takuski, J.; Pham, T.T.; Fullerton, M.D.; Cote, J.; Baetz, K. Lysine acetyltransferase NuA4 and acetyl-CoA regulate glucose-deprived stress granule formation in Saccharomyces cerevisiae (2017), PLoS Genet., 13, e1006626 .
[Carabetta 2019] Carabetta, V.J.; Greco, T.M.; Cristea, I.M.; Dubnau, D. YfmK is an Nepsilon-lysine acetyltransferase that directly acetylates the histone-like protein HBsu in Bacillus subtilis (2019), Proc. Natl. Acad. Sci. USA, 116, 3752-3757 .
[Lamparter 2016] Lamparter, C.; Winn, L. Valproic acid exposure decreases Cbp/p300 protein expression and histone acetyltransferase activity in P19 cells (2016), Toxicol. Appl. Pharmacol., 306, 69-78 .